Pathway: 1-deoxy-D-xylulose 5-phosphate biosynthesis
Organism: Xanthomonas citri pv. citri (strain 306)

Class: Metabolic intermediate biosynthesis

Sub-pathway: 1-deoxy-D-xylulose 5-phosphate from D-glyceraldehyde 3-phosphate and pyruvate
Step 1 of 1: 1-deoxy-D-xylulose-5-phosphate synthase, gene dxs (XAC2565), UniProt Q8PJG7, EC 2.2.1.7
  D-glyceraldehyde 3-phosphate + pyruvate + H(+) = 1-deoxy-D-xylulose 5-phosphate + CO2 [RHEA:12605]
  Cofactors: Mg(2+), thiamine diphosphate
  Evidence for the pathway: by sequence model
